LIG4: innate immunity interactions
Curated in InnateDB. Organism: Homo sapiens.

Phosphorylation of LIG4 by ATM (phosphorylation reaction; ATM as enzyme, LIG4 as enzyme target). in-gel kinase assay, PMID 10608806